Regulated operon: valS-folC
Species: Bacillus subtilis 168
Database: DBTBS 4.1

Genes
Genes Synonyms Direction Genome position Function COG ID
valS
- 2866664..2869306 COG0525J
folC
- 2865312..2866604 COG0285H

Operon evidence: Northern blotting (4.4 kb transcript)
Reference: Grundy FJ & Henkin TM (1993), Luo D, et al. (1997), Genbank L04520, Genbank X77239
Comments: The readthrough terminator downstream of valS leads to a 3.0 kb monocistronic valS transcript. Based on homology, transcriptional readthrough is expected to occur at the stem-loop upstream of valS if uncharged valine tRNA binds to the T-box motif in the nascent mRNA transcript. The tRNA anticodon binds to the GUC codon in the sequence AAGGUCGCC in the valS leader mRNA.

Promoters

Binding factor Regulation Location Absolute position Binding seq.(cis-element) Experimental evidence
SigA Promoter -43:+8 2869611..2869661 AGATGATTGACGAATCAAAAACACTTTTACTATAATAAAGAACATAAATAA Luo D, et al. (1997): PE NB
TrnSL-Val2 Positive ND 2869375..2869417 GATTGAGTTCATGAAAAAAGGTGGTACCGCGAAAGAGCTTTTC Grundy FJ & Henkin TM (1993): HM
Luo D, et al. (1997): RG SDM OV

Terminator

Terminator sequence Absolute position Position from stop codon Free energy [kcal/mol] Downstream of
TACCGCGAAAGAGCTTTTCGTCCTTTTACAGGGATGAAGAGCTCTTTTTTCGTTCTCAG
          >>>>>>>>>>>>>>      <<<<<<<<<<<<<<
2869350..2869383
-2719..-2686
-23.5
valS
GGCTCCGGCAGAATCAAAAAAAGATTCTGCCGTTTTTTTCATGTGTA
     >>>>>>>>>>       <<<<<<<<<<
2865272..2865298
14..40
-18.1
folC
GCCGGGGCGGTTTCTAGAGAAACCGCCTTGTCTTATAAAAGA
     >>>>>>>>>    <<<<<<<<<
2866631..2866652
12..33
-17.1
valS
